# Psicofuranine
KEGG compound C05342
Also called: Angustmycin C

Properties:
Formula: C11H15N5O5
Exact mass: 297.1073
Mol weight: 297.27

Cross-references:
CAS: 1874-54-0
PubChem: 7720
ChEBI: 8612
KNApSAcK: C00018666
NIKKAJI: J20.386F
